LBX1-AS1 (Homo sapiens): relations recorded in Comparative Toxicogenomics Database

LBX1-AS1 is affected by aflatoxin B1 [PMID 27153756]; benzo[a]pyrene [PMID 27901495].